BRL 37344
Cavia porcellus, Comparative Toxicogenomics Database, MeSH C057368

Effects on cell and tissue processes:
- BRL 37344 results in increased lipid catabolic process, in Adipocytes, White (PMID 10344530)
